Glycerophospholipid metabolism in Mesorhizobium japonicum (strain LMG 29417 / CECT 9101 / MAFF 303099) (Mesorhizobium loti (strain MAFF 303099))

Class: Membrane lipid metabolism

Member: Glycerol-3-phosphate dehydrogenase [NAD(P)+], gene gpsA (mlr4225), UniProt P58142, EC 1.1.1.94
  dihydroxyacetone phosphate + NADH + H(+) => sn-glycerol 3-phosphate + NAD(+) [RHEA:11092]
  dihydroxyacetone phosphate + NADPH + H(+) => sn-glycerol 3-phosphate + NADP(+) [RHEA:11096]
  Location: Cytoplasm
  Evidence for the pathway: by sequence model
